The interaction between cPLA2A and TGFBsignaling pathways in hepatic cells
Cytosolic Phospholipase A2α and PPAR-γ Signaling Pathway Counteracts TGF-β-mediated Inhibition of Primary and Transformed Hepatocyte Growth. Chang Han, et al. Hepatology. ;52(2):644-655. PMC3013516, Figure 8

Schematic illustration of the interaction between cPLA2α and TGF-βsignaling pathways in hepatic cells.

Possible Homo sapiens genes, matched automatically to the figure's text: TGFB1, SMAD2, SMAD3
